Sponge-Derived Brominated Compound Aeroplysinin-1 Impairs the Endothelial Inflammatory Response through Inhibition of the NFKB Pathway
The Sponge-Derived Brominated Compound Aeroplysinin-1 Impairs the Endothelial Inflammatory Response through Inhibition of the NF-κB Pathway. Isabel Vidal, et al. Mar Drugs. 2022 Oct;20(10):605. PMC9605425, F5

Summary of the different inhibitory effects of Apl-1 in the endothelial response to TNF-α revealed in the present study. Red blades represent steps targeted by Apl-1. The canonical NF-κB pathway is simplified in the scheme. (A) Pro-inflammatory signal (TNF-α) activates its receptor in EC; (B) IKK complex is activated downstream TNFR; (C) Phosphorylated IKK promotes degradation of IκBα, releasing the NF-κB dimer RelA/p65-p50, and allowing its nuclear translocation and transcriptional activity (D); (E) Adhesion molecules are exposed in the surface of EC, and cytokines and chemokines are released, promoting the inflammatory response in the cell; (F) PI3K/Akt pathway is activated in response to TNF-α, promoting the phosphorylation of IKK complex. APs, adaptor proteins; Ub, ubiquitin residue; P, phosphorylated residue; TNF-α, tumor necrosis factor-alpha; TNFR, TNF-α receptor; NEMO, NF-κB essential modulator; IKK, I kappa B kinase; IκBα, NF-κB inhibitor alpha; PI3K, phosphoinositide 3-kinase; VCAM-1, vascular adhesion molecule-1; ICAM-1, intercellular adhesion molecule-1; IL, interleukin. The figure was partly generated using Servier Medical Art, provided by Servier, licensed under a Creative Commons Attribution 3.0 unported license.

Possible Homo sapiens genes, matched automatically to the figure's text: TNF, RELA, VCAM1, CCL2, ICAM1
